Caption: Mevalonate/cholesterol synthesis pathway. Statins inhibit HMG-CoA reductase, leading to inhibition of cholesterol synthesis and isoprenoid intermediates. The inhibition of isoprenoid intermediates disrupts the activation of G proteins, including Ras and Rho
Paper: Simvastatin-Loaded Chitosan-Functionalized PLGA Nanoparticles: Characterization and Use in Intimal Hyperplasia Therapy. Ashley A. Peters, et al. Pharmaceutics. 2025 Mar;17(3). PMC11944580, F1
Pathway figure: Mevalonate/cholesterol synthesis pathway
